Riboflavin biosynthesis in Pectobacterium carotovorum subsp. carotovorum (strain PC1)

Class: Cofactor biosynthesis

Sub-pathway: 2-hydroxy-3-oxobutyl phosphate from D-ribulose 5-phosphate
Step 1 of 1: 3,4-dihydroxy-2-butanone 4-phosphate synthase, gene ribB (PC1_0781), UniProt C6D9P9, EC 4.1.99.12
  D-ribulose 5-phosphate = (2S)-2-hydroxy-3-oxobutyl phosphate + formate + H(+) [RHEA:18457]
  Cofactors: Mg(2+), Mn(2+)
  Function: Catalyzes the conversion of D-ribulose 5-phosphate to formate and 3,4-dihydroxy-2-butanone 4-phosphate.
  Evidence for the pathway: by sequence model

Sub-pathway: riboflavin from 2-hydroxy-3-oxobutyl phosphate and 5-amino-6-(D-ribitylamino)uracil
Step 1 of 2: 6,7-dimethyl-8-ribityllumazine synthase, gene ribH (PC1_1026), UniProt C6DB33, EC 2.5.1.78
  (2S)-2-hydroxy-3-oxobutyl phosphate + 5-amino-6-(D-ribitylamino)uracil = 6,7-dimethyl-8-(1-D-ribityl)lumazine + phosphate + 2 H2O + H(+) [RHEA:26152]
  Function: Catalyzes the formation of 6,7-dimethyl-8-ribityllumazine by condensation of 5-amino-6-(D-ribitylamino)uracil with 3,4-dihydroxy-2-butanone 4-phosphate. This is the penultimate step in the biosynthesis of riboflavin.
  Evidence for the pathway: by sequence model
